NME7 (Homo sapiens): relations recorded in KEGG
These relations were computed from reaction records, so a cited paper may support only one of the underlying steps.

NME7 catalyses a step that follows the step catalysed by AACS; AARS2; AK3; CARNS1; CARS2; DARS1; FARSA; GARS1; HARS2; IARS1; IARS2; KARS1; KYAT3; LARS2; MARS1; NARS1; NPL; NUDT12; PARS2; RARS1; RARS2; SARS1; SARS2; TARS2; VARS1.
NME7 catalyses a step that follows the step catalysed by WARS2; YARS2.
NME7 catalyses a step that precedes the step catalysed by CARNS1; NANS [PMID 8967971, 10585400, 10749855].